Reaction: Reduced electron-transferring flavoprotein (MNXM162270) + cyclohexa-1,5-diene-1-carbonyl-CoA (MNXM1657) = Electron-transferring flavoprotein (MNXM2228) + cyclohex-1-ene-1-carbonyl-CoA (MNXM3956)
Not balanced or not checked.

The same reaction in each source database:
- KEGG: Cyclohex-1-ene-1-carbonyl-CoA + Electron-transferring flavoprotein <=> Cyclohexa-1,5-diene-1-carbonyl-CoA + Reduced electron-transferring flavoprotein
- ModelSEED: Cyclohex-1-ene-1-carboxyl-CoA + Electron-transferring flavoprotein = Cyclohexa-1,5-dienecarbonyl-CoA + Reduced electron-transferring flavoprotein

Names: cyclohex-1-ene-1-carbonyl-CoA:electron transfer flavoprotein oxidoreductase; cyclohex-1-ene-1-carbonyl-CoA dehydrogenase
EC numbers: 1.3.8.10 (cyclohex-1-ene-1-carbonyl-CoA dehydrogenase)
Source identifiers: KEGG R09252, ModelSEED rxn39933
MetaNetX MNXR112687
